Nedd1 (MGI:MGI:97293)
GO-CAM causal activity model. Organism: Mus musculus.

Annotated activities:
- Nedd1 acts causally upstream of or within microtubule polymerization or depolymerization [sequence orthology: PMID 18207742]
- Nedd1 acts causally upstream of or within microtubule depolymerization [sequence orthology: PMID 18207742]
- Nedd1 acts causally upstream of or within regulation of establishment of protein localization [sequence orthology: PMID 18207742]
Other statements:
- Nedd1 (located in apical part of cell (part of cochlea)) [direct assay: PMID 18239929]
- Nedd1 (located in centriole) [direct assay: PMID 18239929]
- Nedd1 (located in centrosome (part of cochlea)) [direct assay: PMID 18239929]
- Nedd1 (located in centrosome) [sequence orthology: PMID 18207742]
- Nedd1 (located in ciliary basal body (part of duodenum)) [direct assay: PMID 18239929]
- Nedd1 (located in ciliary basal body (part of fibroblast)) [direct assay: PMID 18239929]
- Nedd1 (located in cytoplasm (part of cochlea)) [direct assay: PMID 18239929]
- Nedd1 (located in pericentriolar material) [direct assay: PMID 18239929]
- Nedd1 (located in spindle pole) [direct assay: PMID 18239929]
- Nedd1 (part of gamma-tubulin ring complex) [sequence orthology: PMID 18207742]